Organism: Arabidopsis thaliana
Source: PlantGSEA

Genes (15):
RR12, ARR11, RR10, RR1, RR18, APRR6, RR21, RR2, APRR4, APRR8, RR19, RR20, RR5, RR14, RR13

Set: ARR-B_TRANSCRIPTION_FACTOR_FAMILY
ARR-B Transcription Factor Family
Collection: other
